EC 4.2.1.6: galactonate dehydratase (BRENDA)
Reaction: D-galactonate = 2-dehydro-3-deoxy-D-galactonate + H2O
Class: Lyases > Carbon-oxygen lyases > Hydro-lyases
Synonyms: D-galactonate dehydrase, D-galactonate dehydratase, dehydratase, galactonate, dgdA, dgdB
BRENDA pathways: degradation of sugar acids
KEGG pathways: Galactose metabolism; Microbial metabolism in diverse environments
MetaCyc pathways: D-galactonate degradation

Protein in Pseudomonas sp.: ATCC 27855 [Donald 1979, Dahms 1982]
Reaction and mechanism in Pseudomonas sp.: D-galactonate = 2-dehydro-3-deoxy-D-galactonate + H2O (the immediate dehydration product is the enol which undergoes spontaneous ketonization) [Donald 1979, Dahms 1982]
Natural substrates and products in Pseudomonas sp.: D-galactonate -> ? (growth on D-galactonate, L-arabinose and D-fucose increases the enzyme activity over the level of cells grown in nutrient broth) [Donald 1979]; D-galactonate -> ? (induced by growth on D-galactose, D-galactonate, D-fucose, and L-arabinose over the level present in glucose-grown cells) [Dahms 1982]
Substrates and products in Pseudomonas sp.: D-galactonate -> 2-dehydro-3-deoxy-D-galactonate + H2O [Donald 1979]; D-galactonate -> 2-dehydro-3-deoxy-D-galactonate + H2O (the enzyme is strictly specific for D-galactonate) [Dahms 1982]
Metals and ions in Pseudomonas sp.: Co2+ (divalent cation required, in the order of decreasing effectiveness: Mg2+, Mn2+, Co2+, Ni2+) [Donald 1979]; Mg2+ (optimal concentration: 1 mM) [Donald 1979, Dahms 1982]; Mg2+ (divalent cation required, in the order of decreasing effectiveness: Mg2+, Mn2+, Co2+, Ni2+) [Donald 1979]; Mn2+ (divalent cation required, in the order of decreasing effectiveness: Mg2+, Mn2+, Co2+, Ni2+) [Donald 1979]; Ni2+ (divalent cation required, in the order of decreasing effectiveness: Mg2+, Mn2+, Co2+, Ni2+) [Donald 1979]
Inhibitors (-) in Pseudomonas sp.: EDTA [Donald 1979]; iodoacetamide [Donald 1979, Dahms 1982]; PCMB [Donald 1979, Dahms 1982]
KM in Pseudomonas sp.: 1.14 mM for D-galactonate [Donald 1979, Dahms 1982]
Specific activity in Pseudomonas sp.: 38 µmol/min/mg [Donald 1979, Dahms 1982]
Subunits in Pseudomonas sp.: tetramer (4 * 57000, SDS-PAGE) [Donald 1979]; tetramer [Dahms 1982]
Molecular weight in Pseudomonas sp.: 57000 Da (4 * 57000, SDS-PAGE) [Donald 1979]; 240000-245000 Da (gel filtration, sucrose density gradient centrifugation) [Donald 1979]; 240000-245000 Da [Dahms 1982]
pH optimum in Pseudomonas sp.: 7.1 (glycylglycine buffer) [Donald 1979]; 7.1 [Dahms 1982]
pH range in Pseudomonas sp.: 5.9-8 (pH 5.9: about 40% of maximal activity, pH 8.0: about 25% of maximal activity) [Donald 1979]
Thermal stability in Pseudomonas sp.: Mg2+, dithiothreitol and D-galactonate increase the rate of thermal inactivation [Donald 1979]; 53 °C (half-life: more than 1 h) [Donald 1979]; 81 °C (half-life: 10 min) [Donald 1979]; 95 °C (half-life: 3 min) [Donald 1979]
Stability in Pseudomonas sp.: insensitive to repeated freeze-thaw cycles [Donald 1979]; stable to lyophilization in 0.05 M glycine/0.01 M sodium cacodylate, pH 8.8 [Donald 1979]
Storage in Pseudomonas sp.: -20°C, 6 months, stable [Donald 1979, Dahms 1982]; -20°C, 0.05 M glycine-0.01 M sodium cacodylate, pH 8.8, stable for 6 months [Dahms 1982]

Protein in Mycobacterium butyricum: studied in [Szumilo 1981a, Szumilo 1981b]
Natural substrates and products in Mycobacterium butyricum: D-galactonate -> ? (enzyme of D-galactonate catabolism) [Szumilo 1981a]; D-galactonate -> ? (the enzyme catalyzes the first reaction in the D-galactonate catabolic pathway of non-pathogenic mycobacteria) [Szumilo 1981b]
Substrates and products in Mycobacterium butyricum: D-galactonate -> 2-dehydro-3-deoxy-D-galactonate + H2O [Szumilo 1981a]; D-galactonate -> 2-dehydro-3-deoxy-D-galactonate + H2O (the enzyme is strictly specific for D-galactonate) [Szumilo 1981b]
Metals and ions in Mycobacterium butyricum: Mg2+ (highest activity at 0.3 mM MgCl2, Mg2+ or Mn2+ required) [Szumilo 1981b]; Mn2+ (highest activity at 0.02 mM MnCl2, Mn2+ or Mg2+ required) [Szumilo 1981b]
Inhibitors (-) in Mycobacterium butyricum: CdSO4 [Szumilo 1981b]; CuSO4 [Szumilo 1981b]; HgCl2 [Szumilo 1981b]; iodoacetate [Szumilo 1981b]; NaF [Szumilo 1981b]; PCMB [Szumilo 1981b]; ZnSO4 (reactivated by chelating agents) [Szumilo 1981b]
KM in Mycobacterium butyricum: 1 mM for D-galactonate [Szumilo 1981b]
Specific activity in Mycobacterium butyricum: 4.56 µmol/min/mg [Szumilo 1981b]
Molecular weight in Mycobacterium butyricum: 270000 Da (gel filtration) [Szumilo 1981b]
pH optimum in Mycobacterium butyricum: 7.8-8 (in 100 mM tris-HCl buffer or 50 mM phosphate buffer) [Szumilo 1981b]
Thermal stability in Mycobacterium butyricum: dithiothreitol increases heat sensitivity [Szumilo 1981b]; 70 °C (15 min, about 10% loss of activity) [Szumilo 1981b]; 75 °C (10 min, about 60% loss of activity. 15 min, about 90% loss of activity) [Szumilo 1981b]

Protein in Aspergillus niger: studied in [Motter 2014a]; G3Y8T6, G3YE52 [Motter 2014b]
Natural substrates and products in Aspergillus niger: D-galactonate -> 2-dehydro-3-deoxy-D-galactonate + H2O [Motter 2014b]
Substrates and products in Aspergillus niger: D-galactonate -> 2-dehydro-3-deoxy-D-galactonate + H2O [Motter 2014a]; the enzyme only shows activity with D-galactonate. The production of 2-dehydro-3-deoxy sugar is measured with the thiobarbituric acid assay. Substrate specificity analysis, overview. No activity with L-rhamnonate, L-galactonate, D-gulonate, D-gluconate, L-gulonate, D-arabonate, D-lyxonate, L-lyxonate, D-xylonate, mucic acid, L-fuconate, L-mannonate, D-mannonate, D-riborate, L-arabonate, D-galacturonate, and D-glucuronate [Motter 2014b]
KM in Aspergillus niger: 8.9 mM for D-galactonate (pH 7, temperature not specified in the publication, Vmax: 8.52 nkat per mg of extracted protein) [Motter 2014a]; 21.74 mM for D-galactonate (pH 7, temperature not specified in the publication, Vmax: 2.21 nkat per mg of extracted protein) [Motter 2014a]; Michaelis-Menten kinetics [Motter 2014b]; 8.9 mM for D-galactonate (recombinant enzyme, pH 7.0, temperature not specified in the publication) [Motter 2014b]; 21.74 mM for D-galactonate (recombinant enzyme, pH 7.0, temperature not specified in the publication) [Motter 2014b]
pH optimum in Aspergillus niger: 7 (assay at) [Motter 2014b]
Cloning in Aspergillus niger: expressed in Saccharomyces cerevisiae [Motter 2014a]; gene dgdA, DNA and amino acid sequence determination and analysis, recombinant expression in Saccharomyces cerevisiae [Motter 2014b]; gene dgdB, DNA and amino acid sequence determination and analysis, recombinant expression in Saccharomyces cerevisiae [Motter 2014b]
Names used in Aspergillus niger: D-galactonate dehydratase [Motter 2014a, Motter 2014b]; dgdA [Motter 2014a, Motter 2014b]; dgdB [Motter 2014a, Motter 2014b]

Protein in Klebsiella pneumoniae: studied in [Anderson 1982]
Substrates and products in Klebsiella pneumoniae: D-fuconate -> 2-keto-3-deoxy-D-fuconate + H2O (30% of the activity with D-galactonate) [Anderson 1982]; D-galactonate -> 2-dehydro-3-deoxy-D-galactonate + H2O [Anderson 1982]
KM in Klebsiella pneumoniae: 0.9 mM for D-galactonate [Anderson 1982]; 1.3 mM for D-fuconate [Anderson 1982]
Specific activity in Klebsiella pneumoniae: 7.82 µmol/min/mg [Anderson 1982]
Subunits in Klebsiella pneumoniae: hexamer (6 * 46000, SDS-PAGE) [Anderson 1982]
Molecular weight in Klebsiella pneumoniae: 46000 Da (6 * 46000, SDS-PAGE) [Anderson 1982]; 290000 Da (gel filtration) [Anderson 1982]
pH optimum in Klebsiella pneumoniae: 6.5-7.5 [Anderson 1982]
Storage in Klebsiella pneumoniae: 4°C or -20°C, stable for at least 1 month [Anderson 1982]

Protein in Aspergillus terreus: studied in [Elshafei 1995]
Substrates and products in Aspergillus terreus: D-galactonate -> 2-dehydro-3-deoxy-D-galactonate + H2O [Elshafei 1995]
Metals and ions in Aspergillus terreus: Mg2+ (activates) [Elshafei 1995]
KM in Aspergillus terreus: 8.33 mM for D-galactonate [Elshafei 1995]
pH optimum in Aspergillus terreus: 8 [Elshafei 1995]
pH range in Aspergillus terreus: 6-9 (about 25% of maximal activity at pH 6.0 and at pH 9.0) [Elshafei 1995]
Temperature optimum in Aspergillus terreus: 40 °C [Elshafei 1995]
Temperature range in Aspergillus terreus: 20-60 °C (about 45% of maximal activity at 20°C and 60°C) [Elshafei 1995]
Thermal stability in Aspergillus terreus: 60 °C (5 min, 6% loss of activity, 60 min, 30% loss of activity) [Elshafei 1995]; 70 °C (5 min, 60% loss of activity. 60 min, 70% loss of activity) [Elshafei 1995]

Protein in Escherichia coli: dgoD (Q6BF17) (K10) [Deacon 1977]; studied in [Palmer 1997, Babbitt 1996]
Reaction and mechanism in Escherichia coli: D-galactonate = 2-dehydro-3-deoxy-D-galactonate + H2O stereochemistry [Palmer 1997]; D-galactonate = 2-dehydro-3-deoxy-D-galactonate + H2O (it is proposed that the mechanism of the enzyme-catalyzed reaction is initiated by abstraction of the alpha-proton to form a stabilized enolic ion. If the substrate binds at the active site in the extended conformation the stereochemical course of the beta-elimination reaction is expected to be anti) [Babbitt 1996]
Substrates and products in Escherichia coli: D-galactonate -> 2-dehydro-3-deoxy-D-galactonate + H2O [Deacon 1977, Palmer 1997, Babbitt 1996]

Protein in Mycobacterium sp.: studied in [Szumilo 1981a, Szumilo 1983]
Natural substrates and products in Mycobacterium sp.: D-galactonate -> ? (enzyme of D-galactonate catabolism) [Szumilo 1981a, Szumilo 1983]
Substrates and products in Mycobacterium sp.: D-galactonate -> 2-dehydro-3-deoxy-D-galactonate + H2O [Szumilo 1981a, Szumilo 1983]
Molecular weight in Mycobacterium sp.: 270000 Da [Szumilo 1983]
pH optimum in Mycobacterium sp.: 8 [Szumilo 1983]

Protein in Mycobacterium friburgensis / Mycobacterium jucho / Mycobacterium sp. 279: studied in [Szumilo 1981a]
Natural substrates and products in Mycobacterium friburgensis / Mycobacterium jucho / Mycobacterium sp. 279: D-galactonate -> ? (enzyme of D-galactonate catabolism) [Szumilo 1981a]
Substrates and products in Mycobacterium friburgensis / Mycobacterium jucho / Mycobacterium sp. 279: D-galactonate -> 2-dehydro-3-deoxy-D-galactonate + H2O [Szumilo 1981a]

Protein in Mycobacterium sp. 607: studied in [Szumilo 1981a, Szumilo 1983]
Natural substrates and products in Mycobacterium sp. 607: D-galactonate -> ? (enzyme of D-galactonate catabolism) [Szumilo 1981a, Szumilo 1983]
Substrates and products in Mycobacterium sp. 607: D-galactonate -> 2-dehydro-3-deoxy-D-galactonate + H2O [Szumilo 1981a, Szumilo 1983]

Protein in Klebsiella pneumoniae PRL-R3: studied in [Anderson 1982]
Substrates and products in Klebsiella pneumoniae PRL-R3: D-fuconate -> 2-keto-3-deoxy-D-fuconate + H2O (30% of the activity with D-galactonate) [Anderson 1982]; D-galactonate -> 2-dehydro-3-deoxy-D-galactonate + H2O [Anderson 1982]

Protein in Pelomonas saccharophila: studied in [De Ley 1957]
Natural substrates and products in Pelomonas saccharophila: D-galactonate -> ? [De Ley 1957]
Substrates and products in Pelomonas saccharophila: D-galactonate -> 2-dehydro-3-deoxy-D-galactonate + H2O [De Ley 1957]

Protein in Aspergillus niger ATCC 1015 / CBS 113.46 / FGSC A1144 / LSHB Ac4 / NCTC 3858a / NRRL 328 / USDA 3528.7: G3Y8T6, G3YE52 [Motter 2014b]
Natural substrates and products in Aspergillus niger ATCC 1015 / CBS 113.46 / FGSC A1144 / LSHB Ac4 / NCTC 3858a / NRRL 328 / USDA 3528.7: D-galactonate -> 2-dehydro-3-deoxy-D-galactonate + H2O [Motter 2014b]
Substrates and products in Aspergillus niger ATCC 1015 / CBS 113.46 / FGSC A1144 / LSHB Ac4 / NCTC 3858a / NRRL 328 / USDA 3528.7: the enzyme only shows activity with D-galactonate. The production of 2-dehydro-3-deoxy sugar is measured with the thiobarbituric acid assay. Substrate specificity analysis, overview. No activity with L-rhamnonate, L-galactonate, D-gulonate, D-gluconate, L-gulonate, D-arabonate, D-lyxonate, L-lyxonate, D-xylonate, mucic acid, L-fuconate, L-mannonate, D-mannonate, D-riborate, L-arabonate, D-galacturonate, and D-glucuronate [Motter 2014b]

Protein in Escherichia coli K10: dgoD (Q6BF17) (K10) [Deacon 1977]
Substrates and products in Escherichia coli K10: D-galactonate -> 2-dehydro-3-deoxy-D-galactonate + H2O [Deacon 1977]

Protein in Salmonella enterica subsp. enterica serovar Typhimurium / Salmonella enterica subsp. enterica serovar Typhimurium LT-12: studied in [Deacon 1977]
Substrates and products in Salmonella enterica subsp. enterica serovar Typhimurium / Salmonella enterica subsp. enterica serovar Typhimurium LT-12: D-galactonate -> 2-dehydro-3-deoxy-D-galactonate + H2O [Deacon 1977]

Protein in Sinorhizobium meliloti: UR23; L5-30 [Arias 1986]
Substrates and products in Sinorhizobium meliloti: D-galactonate -> 2-dehydro-3-deoxy-D-galactonate + H2O [Arias 1986]

Protein in Sinorhizobium meliloti L5-30: L5-30 [Arias 1986]
Substrates and products in Sinorhizobium meliloti L5-30: D-galactonate -> 2-dehydro-3-deoxy-D-galactonate + H2O [Arias 1986]

Protein in Sinorhizobium meliloti UR23: UR23 [Arias 1986]
Substrates and products in Sinorhizobium meliloti UR23: D-galactonate -> 2-dehydro-3-deoxy-D-galactonate + H2O [Arias 1986]

Protein in no activity in Botrytis cinerea: studied in [Zhang 2011]

Substrates and products in Aspergillus niger ATCC 1015: D-galactonate -> 2-dehydro-3-deoxy-D-galactonate + H2O [Motter 2014a]

References:
[Deacon 1977] Deacon, J.; Cooper, R.A. D-Galactonate utilisation by enteric bacteria. The catabolic pathway in Escherichia coli (1977), FEBS Lett., 77, 201-205.
[Szumilo 1981a] Szumilo, T. Pathway for D-galactonate catabolism in nonpathogenic mycobacteria (1981), J. Bacteriol., 148, 368-370.
[Szumilo 1983] Szumilo, T. Separation and some properties of D-galactonate pathway enzymes from Mycobacterium sp. 607 (1983), Acta Microbiol. Pol., 32, 47-52.
[Arias 1986] Arias, A.; Cervenansky, C. Galactose metabolism in Rhizobium meliloti L5-30 (1986), J. Bacteriol., 167, 1092-1094.
[Donald 1979] Donald, A.; Sibley, D.; Lyons, D.E.; Dahms, A.S. D-Galactonate dehydrase. Purification and properties (1979), J. Biol. Chem., 254, 2132-2137.
[Szumilo 1981b] Szumilo, T. Purification and properties of D-galactonate dehydratase from Mycobacterium butyricum (1981), Biochim. Biophys. Acta, 661, 240-246.
[Dahms 1982] Dahms, A.S.; Sibley, D.; Huisman, W.; Donald, A. D-Galactonate dehydratase (1982), Methods Enzymol., 90, 294-298.
[Anderson 1982] Anderson, R.L.; Hauswald, C.L. D-Galactonate/D-fuconate dehydratase (1982), Methods Enzymol., 90, 299-302.
[De Ley 1957] De Ley, J.; Doudoroff, M. The metabolism of D-galactose in Pseudomonas saccharophila (1957), J. Biol. Chem., 227, 745-757.
[Palmer 1997] Palmer, D.R.J.; Wieczorek, S.J.; Hubbard, B.K.; Mrachko, G.T.; Gerlt, J.A. Importance of mechanistic imperatives in enzyme-catalyzed beta-elimination reactions: stereochemical consequences of the dehydration reactions catalyzed by D-galactonate dehydrase from Escherichia coli and D-glucarate dehydratase from Pseudomonas putida (1997), J. Am. Chem. Soc., 119, 9850-9581.
[Elshafei 1995] Elshafei, A.M.; Mohawed, S.M.; Ammar, M.S.; Abdel-Fatah, O.M. Properties of enzymes involved in D-galactonate catabolism in fungi (1995), Antonie van Leeuwenhoek, 67, 211-216.
[Babbitt 1996] Babbitt, P.C.; Hasson, M.S.; Wedekind, J.E.; Palmer, D.R.J.; Barrett, W.C.; Reed, G.H.; Rayment, I.; Ringe, D.; Kenyon, G.L.; Gerlt, J.A. The enolase superfamily: a general strategy for enzyme-catalyzed abstraction of the alpha-protons of carboxylic acids (1996), Biochemistry, 35, 16489-16501.
[Zhang 2011] Zhang, L.; Thiewes, H.; van Kan, J.A. The D-galacturonic acid catabolic pathway in Botrytis cinerea (2011), Fungal Genet. Biol., 48, 990-997.
[Motter 2014a] Motter, F.A.; Kuivanen, J.; Keraenen, H.; Hilditch, S.; Penttilae, M.; Richard, P. Categorisation of sugar acid dehydratases in Aspergillus niger (2014), Fungal Genet. Biol., 64, 67-72.
[Motter 2014b] Motter, F.A.; Kuivanen, J.; Keraenen, H.; Hilditch, S.; Penttilae, M.; Richard, P. Categorisation of sugar acid dehydratases in Aspergillus niger (2014), Fungal Genet. Biol., 64, 67-72 .